Source: MiMeDB, the Microbial Metabolites Database

Reactions (main precursor => main product)
Phenylhydantoin => phenylureidoacetic acid; enzyme: D-phenylhydantoinase; found in 1 microbe, among them Escherichia coli; source PathBank

Reaction type: Stereospecific hydrolysis